Curated chemical-gene interactions, Comparative Toxicogenomics Database
Organism: Homo sapiens

The compound results in increased activity of protein:
- TGM2 (PMID 2884032)

Effects on cell and tissue processes:
- the compound results in increased positive regulation of granulocyte differentiation, in HL-60 Cells (PMID 2884032)

Compound: Ch 80 (MeSH C098137)
